Organism: Homo sapiens

Regulation collected from pathway and interaction resources:
Signalling regulators without a cited paper, each activates [this gene product]: CHRM1, IFNG, IL12B, IL12RB1, IL23A, IL23R, JAK2, TYK2 [Wang]; IRF3, STAT1 [SPIKE, Wang]
NFKB1 complex induces transcription of [this gene product] [CytReg, ExTRI, GEREDB; PMID 12403783, 15585657, 17274000, 19157479]
NFKB1+NFKB2 complex induces transcription of [this gene product] [CytReg, ExTRI, GEREDB; PMID 12403783, 15585657, 17274000, 19157479]
NFKB1+REL complex induces transcription of [this gene product] [CytReg, ExTRI, GEREDB; PMID 12403783, 15585657, 17274000, 19157479]
NFKB1+RELA complex induces transcription of [this gene product] [CytReg, ExTRI, GEREDB; PMID 12403783, 15585657, 17274000, 19157479]
NFKB1+RELB complex induces transcription of [this gene product] [CytReg, ExTRI, GEREDB; PMID 12403783, 15585657, 17274000, 19157479]
NFKB2 complex induces transcription of [this gene product] [CytReg, ExTRI, GEREDB; PMID 12403783, 15585657, 17274000, 19157479]
NFKB2+REL complex induces transcription of [this gene product] [CytReg, ExTRI, GEREDB; PMID 12403783, 15585657, 17274000, 19157479]
NFKB2+RELA complex induces transcription of [this gene product] [CytReg, ExTRI, GEREDB; PMID 12403783, 15585657, 17274000, 19157479]
NFKB2+RELB complex induces transcription of [this gene product] [CytReg, ExTRI, GEREDB; PMID 12403783, 15585657, 17274000, 19157479]
REL complex induces transcription of [this gene product] [CytReg, ExTRI, GEREDB; PMID 12403783, 15585657, 17274000, 19157479]
RELA complex induces transcription of [this gene product] [CytReg, ExTRI, GEREDB; PMID 12403783, 15585657, 17274000, 19157479]
RELA+RELB complex induces transcription of [this gene product] [CytReg, ExTRI, GEREDB; PMID 12403783, 15585657, 17274000, 19157479]
RELB complex induces transcription of [this gene product] [CytReg, ExTRI, GEREDB; PMID 12403783, 15585657, 17274000, 19157479]
REL+RELA complex induces transcription of [this gene product] [CytReg, ExTRI, GEREDB; PMID 12403783, 15585657, 17274000, 19157479]
REL+RELB complex induces transcription of [this gene product] [CytReg, ExTRI, GEREDB; PMID 12403783, 15585657, 17274000, 19157479]
STAT1 (Signal transducer and activator of transcription 1-alpha/beta) induces transcription of [this gene product] [ARACNe-GTEx, CytReg, ExTRI, KEGG, PAZAR, TFactS, DoRothEA confidence A; PMID 12403783, 19136629, 20585034, 9680354]
NFKB1 (Nuclear factor NF-kappa-B p105 subunit) induces transcription of [this gene product] [CytReg, GEREDB; PMID 12403783, 17274000, 19157479]
RELA (Transcription factor p65) induces transcription of [this gene product] [CytReg; PMID 12403783, 19157479]
SPI1 (Transcription factor PU.1) induces transcription of [this gene product] [CytReg, ExTRI; PMID 15959530, 20585034]
IRF4 (Interferon regulatory factor 4) induces transcription of [this gene product] [CytReg, GEREDB; PMID 15959530]
IRF8 (Interferon regulatory factor 8) induces transcription of [this gene product] [CytReg; PMID 20585034]
JUN (Transcription factor Jun) induces transcription of [this gene product] [CytReg; PMID 19299558]
STAT3 (Signal transducer and activator of transcription 3) induces transcription of [this gene product] [CytReg; PMID 9680354]
STAT5A (Signal transducer and activator of transcription 5A) induces transcription of [this gene product] [CytReg; PMID 9680354]
STAT5B (Signal transducer and activator of transcription 5B) induces transcription of [this gene product] [CytReg; PMID 9680354]
hsa-miR-588 targets the mRNA of [this gene product] [miRTarBase; PMID 33323542]
Binding partners, no direction known: IRF3 [KEGG]; SFTPC [HuRI, IntAct; PMID 25416956, 31515488, 32296183]

Intercellular roles and location: ecm, extracellular, ligand, receptor, secreted

Target: CXCL9
Identifier: Q07325
Protein name: C-X-C motif chemokine 9